UBE3B (Homo sapiens): relations recorded in Comparative Toxicogenomics Database
This database curates links between chemicals and genes. Its gene-to-gene pairs are inferred by rule, often only because both genes are linked to the same chemical, so the cited papers may not show a direct effect.

UBE3B is affected by CGP 52608 [PMID 28238834]; benzo[a]pyrene [PMID 27901495, 30157460]; bisphenol A [PMID 20678512, 25181051, 29275510]; butanal [PMID 26079696]; caffeine [PMID 35688186]; calcium dichloride [PMID 28003368]; copper(II) sulfate [PMID 19549813]; cyclosporin A [PMID 25562108]; dexamethasone [PMID 25047013]; methotrexate [PMID 24449571]; methyl methanesulfonate [PMID 23649840]; methylarsonous acid [PMID 23487506]; paracetamol [PMID 22230336]; quercetin [PMID 21632981]; silicon dioxide [PMID 25351596]; sodium arsenite [PMID 29319823]; sunitinib [PMID 31533062].
UBE3B is in a complex with CALM3; RORA.